Pathway: heme O biosynthesis
Organism: Janthinobacterium sp. (strain Marseille) (Minibacterium massiliensis)

Class: Porphyrin-containing compound metabolism

Sub-pathway: heme O from protoheme
Step 1 of 1: Protoheme IX farnesyltransferase, gene ctaB (mma_3144), UniProt A6T2T7, EC 2.5.1.141
  heme b + (2E,6E)-farnesyl diphosphate + H2O = Fe(II)-heme o + diphosphate [RHEA:28070]
  Location: Cell inner membrane; Multi-pass membrane protein
  Evidence for the pathway: by sequence model
